TBCE (tubulin folding cofactor E)
Signalling relations curated in SPIKE. Organism: Homo sapiens.

Upstream: MYC activates (+) TBCE by transcription regulation. MYC putative target genes [Zeller 2006, PMID 17093053]
Interacts with: HLA-B (Y2H) [PMID 17145710]; TUBA4A (IP) [PMID 16189514]